RPL3: pathway-derived functional interactions
Reactome functional interaction network. Organism: Homo sapiens.

RPL3 acts on [catalysis, same complex, shared input] EEF1A1.
RPL3 acts on [catalysis] EIF2S1, EIF2S2, EIF2S3.
RPL3 acts on and is acted on by [catalysis, same complex, shared input] FAU, RPL10, RPL10A, RPL11, RPL12, RPL13, RPL13A, RPL14, RPL15, RPL17, RPL18, RPL18A, RPL19, RPL21, RPL22, RPL23, RPL23A, RPL24, RPL26, RPL27, RPL27A, RPL28, RPL29, RPL30, RPL31, RPL32, RPL34, RPL35, RPL35A, RPL36, RPL36A, RPL37, RPL37A, RPL38, RPL39, RPL4, RPL41, RPL5, RPL6, RPL7, RPL7A, RPL8, RPL9, RPLP0, RPLP1, RPLP2, RPS10, RPS11, RPS12, RPS13, RPS14, RPS15, RPS15A, RPS16, RPS17, RPS18, RPS19, RPS2, RPS20, RPS21, RPS23, RPS24, RPS25, RPS26, RPS27, RPS27A, RPS28, RPS29, RPS3, RPS3A, RPS4X, RPS4Y1, RPS5, RPS6, RPS7, RPS8, RPS9, RPSA, UBA52.
RPL3 is acted on by [activation] DNAJC3, GRSF1.
RPL3 is acted on by [catalysis, same complex, shared input] SECISBP2.
RPL3 is acted on by [catalysis] SEC11A, SEC11C, SPCS1, SPCS2, SPCS3.
RPL3 is functionally linked, without direction, to [same complex, shared input] CASC3, DDOST, EEFSEC, EIF4A3, EIF4G1, EIF5B, ETF1, GSPT1, GSPT2, IMPACT, MAGOH, MAGOHB, NCBP1, NCBP2, PABPC1, PPP2CA, PPP2R1A, PPP2R2A, RBM8A, RNPS1, RPN1, RPN2, SEC61B, SEC61G, SMG1, SMG5, SMG6, SMG7, SMG8, SMG9, SRP14, SRP19, SRP54, SRP68, SRP72, SRP9, SRPRA, SRPRB, SSR1, SSR2, SSR3, SSR4, TRAM1, UPF1, UPF2, UPF3A, UPF3B.
RPL3 is functionally linked, without direction, to [same complex] EIF2AK4, GCN1.
RPL3 is functionally linked, without direction, to [shared input] DCP1A, EEF2, EIF1AX, PNRC2.